YTHDF3: innate immunity interactions
Curated in InnateDB. Organism: Homo sapiens.

- BMI1 physically associates with YTHDF3 (physical association). coimmunoprecipitation, epithelial cell, prostate gland, PMID 24457600